Valine, leucine and isoleucine degradation in Rickettsia helvetica
Subsystem of Lesiczka2024 - Genome-scale metabolic model of Rickettsia helvetica (BioModels MODEL2404170002), a genome-scale metabolic model of Rickettsia helvetica. It holds 10 reactions and 8 genes.
The model assigns no subsystems; reactions are grouped by the KEGG pathway of their KEGG reaction, so a group may be only a fragment of its pathway.

reaction | equation | compartment | EC | gene rule | PMID
ECOAH12: 3-hydroxyacyl-CoA dehydratase (3-hydroxyisobutyryl-CoA) (mitochondria) | 2-Methylprop-2-enoyl-CoA + H2O → (S)-3-Hydroxyisobutyryl-CoA | cytosol | 4.2.1.17 | - | -
ECOAH9ir: 2 Methylprop 2 enoyl CoA  2 Methylbut 2 enoyl CoA | Trans-2-Methylbut-2-enoyl-CoA + H2O → (S)-3-Hydroxy-2-methylbutyryl-CoA | cytosol | 4.2.1.17 | - | -
HACD9: 3 hydroxyacyl CoA dehydrogenase  2 Methylacetoacetyl CoA | (S)-3-Hydroxy-2-methylbutyryl-CoA + NAD+ ⇌ 2-Methyl-3-acetoacetyl-CoA + H+ + NADH | cytosol | 1.1.1.178, 1.1.1.35 | Ir9_Rh_00299 or Ir9_Rh_01521 | -
MACCOAT: 2-Methylacetyl-CoA thiolase | 2-Methyl-3-acetoacetyl-CoA + CoA → Acetyl-CoA + Propanoyl-CoA | cytosol | 2.3.1.16, 2.3.1.9 | Ir9_Rh_00257 | -
ACACT1r: Acetyl-CoA C-acetyltransferase | 2 Acetyl-CoA ⇌ Acetoacetyl-CoA + CoA | cytosol | 2.3.1.9 | Ir9_Rh_00257 or Ir9_Rh_00258 | -
OCOAT1: 3-oxoacid CoA-transferase (Succinyl-CoA: acetoacetate) | Acetoacetate + Succinyl-CoA ⇌ Acetoacetyl-CoA + Succinate | cytosol | 2.8.3.5 | Ir9_Rh_01595 or Ir9_Rh_01597 or (Ir9_Rh_01594 and Ir9_Rh_01597) or (Ir9_Rh_01595 and Ir9_Rh_01597) | -
ILETA: Isoleucine transaminase | 2-Oxoglutarate + L-Isoleucine ⇌ (S)-3-Methyl-2-oxopentanoate + L-Glutamate | cytosol | 2.6.1.42 | Ir9_Rh_01219 | -
LEUTA: Leucine transaminase | 2-Oxoglutarate + L-Leucine ⇌ 4-Methyl-2-oxopentanoate + L-Glutamate | cytosol | 2.6.1.42, 2.6.1.6, 2.6.1.67 | Ir9_Rh_01219 | -
LEUTAi: Leucine transaminase (irreversible) | 4-Methyl-2-oxopentanoate + L-Glutamate → 2-Oxoglutarate + L-Leucine | cytosol | 2.6.1.42, 2.6.1.6, 2.6.1.67 | Ir9_Rh_01219 | -
VALTA: Valine transaminase | 2-Oxoglutarate + L-Valine ⇌ 3-Methyl-2-oxobutanoate + L-Glutamate | cytosol | 2.6.1.42, 2.6.1.6 | Ir9_Rh_01219 | -